Nsun4 (MGI:MGI:1919431)
Organism: Mus musculus
Type: Gene Ontology causal activity model

Other statements:
- Nsun4 (located in mitochondrion) [direct assay: PMID 21531335]